Organism: Saccharomyces cerevisiae S288C
EC: 1.2.1.16

Reactions catalysed
Succinic acid semialdehyde + Water + NADP => NADPH + Succinic acid + Hydrogen Ion

Enzyme or complex: succinate semialdehyde dehydrogenase (succinate semialdehyde dehydrogenase 2, UGA2, UniProt P38067)